Organism: Homo sapiens

Causal relations, from stimulus to outcome:
midostaurin (chemical) [extracellular] down-regulates the activity of FLT3 [receptor] by chemical inhibition.
  Evidence (PMID 12124173; in vitro): PKC412 is a potent inhibitor of mutant FLT3 and is a candidate for testing as an antileukemia agent in AML patients with mutant FLT3 receptors.

FLT3LG (Fms-related tyrosine kinase 3 ligand) [extracellular] up-regulates FLT3 [receptor] by binding.
  Evidence (PMID 12681969; Homo sapiens, leukemia cell): Flt3 is activated by binding of its natural flt3-ligand (flt3-l),
  Evidence (PMID 10080542; Homo sapiens): Flt3 ligand (fl) is an early-acting potent co-stimulatory cytokine that regulates proliferation and differentiation of a number of blood cell lineages. Its receptor flt3/flk2 belongs to class iii receptor tyrosine kinases that also include the receptors for colony-stimulating factor 1

diarsenic trioxide (chemical) destabilizes PML-RARalpha (fusion protein) by chemical inhibition.
  Evidence (PMID 24344243; Homo sapiens): ATO was shown to degrade PML-RARa via its PML moiety further reinforcing the idea that APL is addicted to the PML-RARa oncoprotein

PIM1 (Serine/threonine-protein kinase pim-1) up-regulates the quantity of FLT3 [receptor] by phosphorylation at Tyr591 (SSDNEYFyVDFREYE).
  Evidence (PMID 24040307; Homo sapiens, MOLM-14 cell): Pim-1 Kinase Phosphorylates and Stabilizes 130 kDa FLT3 and Promotes Aberrant STAT5 Signaling in Acute Myeloid Leukemia with FLT3 Internal Tandem Duplication[...]Pim-1 inhibition also decreased phosphorylation of FLT3 at tyrosine 591 and of STAT5, and expression of Pim-1 itself, consistent with inhibition of the FLT3-ITD-STAT5 signaling pathway.

CBLB (E3 ubiquitin-protein ligase CBL-B) down-regulates the activity of FLT3 [receptor] by ubiquitination.
  Evidence (PMID 19276253; Mus musculus, BA/F3 cell): Functionally, CBL negatively regulated FMS-like tyrosine kinase 3 (FLT3) activity and interacted with human FLT3 via the autophosphorylation sites Y589 and Y599 and colocalized in vivo.

all-trans-retinoic acid (small molecule) [nuclear factor] destabilizes PML-RARalpha (fusion protein) by chemical inhibition.
  Evidence (PMID 19029980; Homo sapiens): Retinoic acid and arsenic synergize to clear LICs through cooperative PML-RARA degradation, this combination does not enhance differentiation.

FLT3 (Receptor-type tyrosine-protein kinase FLT3) [receptor] up-regulates the activity of STAT5A [nuclear factor] by phosphorylation at Tyr694 (LAKAVDGyVKPQIKQ).
  Evidence (PMID 17356133; Mus musculus, 32D cell): in vitro kinase assays revealed that STAT5 is a direct target of Flt3

FLT3 [receptor] up-regulates the activity of RUNX1 [nuclear factor] (indirect).
  Evidence (PMID 28213513; Homo sapiens): Our finding that RUNX1 protein levels are dependent on FLT3-ITD signaling in AML cells and that, together, they synergize to generate AML. […]Our work demonstrated that Tyr phosphorylation within the ID region of RUNX1 is critical for its oncogenic potential,

FLT3 [receptor] up-regulates the activity of GRB10 by binding.
  Evidence (PMID 23246379; Mus musculus, BA/F3 cell): These results suggest that Grb10 binds to both normal and oncogenic FLT3 and induces PI3K–Akt and STAT5 signaling pathways resulting in an enhanced proliferation, survival and colony formation of hematopoietic cells.

FLT3 [receptor] represses the expression of CEBPA [nuclear factor] by transcriptional regulation (indirect).
  Evidence (PMID 16146838; Homo sapiens): Oncogenic mutations of Flt3 also result in the activation of aberrant signaling pathways, including strong activation of STAT5, induction of STAT target genes, and repression of myeloid transcription factors c/EBP-3 and Pu.1.

FLT3 [receptor] up-regulates the activity of GRB2 by binding.
  Evidence (PMID 10080542; Mus musculus): FL stimulation induces association of Grb2 with Flt3, SHP-2,and Shc

FLT3 [receptor] up-regulates the activity of PTPN11 by binding; regulator modified by phosphorylation:Tyr599.
  Evidence (PMID 16684964; Mus musculus, 32D cell): Y599 was additionally found to interact with the protein tyrosine phosphatase SHP2 in a phosphorylation-dependent manner. As Y599F-Flt3-32D was unable to associate with and to phosphorylate SHP2 and since silencing of SHP2 in WT-Flt3-expressing cells mimicked the Y599F-Flt3 phenotype, we hypothesize that recruitment of SHP2 to pY599 contributes to FL-mediated Erk activation and proliferation.

FLT3 [receptor] up-regulates the activity of CTNNB1 by phosphorylation.
  Evidence (PMID 17851558; Homo sapiens, acute myeloid leukemia cell): Endogenous beta-catenin co-immunoprecipitated with endogenous activated FLT3, and recombinant activated FLT3 directly phosphorylated recombinant beta-catenin. Finally, FLT3 inhibitor decreased tyrosine phosphorylation of beta-catenin in leukemia cells obtained from FLT3-ITD-positive AML patients. These data demonstrate that FLT3 activation induces beta-catenin tyrosine phosphorylation and nuclear localization, and thus suggest a mechanism for the association of FLT3 activation and beta-catenin oncogeneic signaling in AML.

FLT3 [receptor] increases the expression of ID1 [nuclear factor] by transcriptional regulation (indirect).
  Evidence (PMID 18559972; Mus musculus): In this study, we used specific tyrosine kinase inhibitors to identify critical target genes that are regulated by oncogenic tyrosine kinases. Using oligonucleotide microarrays, we identified genes that are either up- or down-regulated by selective small molecule inhibitors that target the ABL, PDGFβR, or FLT3 kinases. Genes induced by these inhibitors are presumably repressed by activated tyrosine kinases.Among these genes, we detected a 5- to 50-fold reduction in Id1 expression when the cancer cells were treated with inhibitors.

FLT3 [receptor] down-regulates the quantity of PTPN6 by transcriptional regulation (indirect).
  Evidence (PMID 15574429; Homo sapiens, TF-1 cell): Furthermore, a small but reproducible growth/survival advantage was observed in both TF-1 and TF-1/ITD cells when SHP-1 expression was knocked down by RNAi. Taken together, these data provide the first evidence that suppression of SHP-1 by FLT3/ITD signaling may be another mechanism contributing to the transformation by FLT3/ITD mutations

PML-RARalpha (fusion protein) up-regulates the activity of SP1 [nuclear factor] by binding.
  Evidence (PMID 18025157; Homo sapiens, U-937 cell): We show that the ID1 and ID2 promoters are activated by PML-RARalpha but, unexpectedly, not by wild-type RARalpha/RXR. Our data support a model in which the PML-RARalpha fusion protein regulates a novel class of target genes by interaction with the Sp1 and NF-Y transcription factors, without directly binding to the DNA, defining a gain-of-function for the oncoprotein.
  Evidence (PMID 18025157; in vitro): We show that PML-RARα physically interacts with Sp1 in the absence of DNA. In this report, we show that PML-RARα interacts with Sp1 and may interfere with the expression of genes that are not normally regulated by retinoic acid receptors.

PML-RARalpha (fusion protein) increases the expression of CCNA1 by transcriptional regulation (indirect).
  Evidence (PMID 11090075; Homo sapiens): Overexpression of cyclin A1 observed in APL cells is caused by the expression of the aberrant fusion proteins, PML-RARα and PLZF-RARα. PML-RARα itself can lead to activation of the cyclin A1 promoter.Since both fusion proteins disrupt the normal RARα function, our results strongly suggested that the RARα pathway negatively regulates the expression of cyclin A1 and that this negative regulation is disrupted by the aberrant fusion proteins.

PML-RARalpha (fusion protein) represses the expression of CEBPA [nuclear factor] by transcriptional regulation (indirect).
  Evidence (PMID 19797526; Homo sapiens): We therefore conclude that PML-RARα–mediated repression of C/EBPα is driven through a DNA methylation pathway. In accordance with this finding, a recent study in human APL samples described increased C/EBPα promoter methylation, consistent with the ability of PML-RARα to recruit corepressor complexes. Moreover, the PML-RARα effect on C/EBPα repression does not seem to be mediated via direct binding.

PML-RARalpha (fusion protein) up-regulates the activity of NFY (complex) by binding.
  Evidence (PMID 18025157; Homo sapiens, HEP-3B cell): We show that the ID1 and ID2 promoters are activated by PML-RARalpha but, unexpectedly, not by wild-type RARalpha/RXR. Our data support a model in which the PML-RARalpha fusion protein regulates a novel class of target genes by interaction with the Sp1 and NF-Y transcription factors, without directly binding to the DNA, defining a gain-of-function for the oncoprotein.

PTPN6 (Tyrosine-protein phosphatase non-receptor type 6) down-regulates the activity of JAK2 by dephosphorylation.
  Evidence (PMID 8943354; Chlorocebus aethiops): Direct association with and dephosphorylation of Jak2 kinase by the SH2-domain-containing protein tyrosine phosphatase SHP-1

CTNNB1 (Catenin beta-1) up-regulates Proliferation (phenotype) (indirect).
  Evidence (PMID 18697834; Homo sapiens): we showed that β-catenin, a key component of the canonical Wnt-signalling cascade, is present in quiescent satellite cells in the inactive form, but subsequently becomes activated following satellite-cell activation. This observation suggests that the proliferation initiated by the Wnt-signalling cascade does not have to rely on transcription of β-catenin, but rather on activation of this protein, which is already present within the quiescent satellite cells.

GRB2 (Growth factor receptor-bound protein 2) up-regulates the activity of SOS1 by relocalization.
  Evidence (PMID 10570290; Homo sapiens, U-937 cell; GRB2 associated guanine nucleotide exchange factor Sos activates Ras through the exchange of GDP for GTP): Grb2 binds and activates sos, which then activates ras, and this activates p110 independently of p85.
  Evidence (PMID 8479541; Homo sapiens; GRB2 associated guanine nucleotide exchange factor Sos activates Ras through the exchange of GDP for GTP): Furthermore, our results indicate that the interaction domains of sos1 and grb2 have evolved so as to bind ligands not with maximal strength but with specificities and affinities that maintain cooperativity. Grb2 binds and activates sos, which then activates ras, and this activates p110 independently of p85.

GRB2 up-regulates CBL by relocalization.
  Evidence (PMID 11823423; Homo sapiens; GRB2 is an adapter protein that provides a critical link between cell surface growth factor receptors and the Ras signaling pathway.): The underlying mechanism seems to involve recruitment of a grb2 c-cbl complex to grb2-specific docking sites of egfr, and concurrent acceleration of receptor ubiquitylation and desensitization.

CCNA1 (Cyclin-A1) up-regulates Proliferation (phenotype) (indirect).
  Evidence (PMID 15829981; Homo sapiens, ML-1 cell): SiRNA mediated silencing of cyclin A1 in highly cyclin A1 expressing ML1 leukemic cells significantly slowed S phase entry, decreased proliferation and inhibited colony formation.

PTPN11 (Tyrosine-protein phosphatase non-receptor type 11) up-regulates the activity of KRAS by dephosphorylation at Tyr32 (QNHFVDEyDPTIEDS).
  Evidence (PMID 26617336; Homo sapiens, HEK-293 cell): Here we identify SHP2 as the ubiquitously expressed tyrosine phosphatase that preferentially binds to and dephosphorylates Ras to increase its association with Raf and activate downstream proliferative Ras/ERK/MAPK signalling.

GRB10 (Growth factor receptor-bound protein 10) up-regulates the activity of PI3K (complex) by binding.
  Evidence (PMID 23246379; Mus musculus, BA/F3 cell): Grb10 transduces signal from FLT3 by direct interaction with p85 and Ba/F3-FLT3-ITD cells expressing Grb10 exhibits higher STAT5 activation

NFY (complex: NFYA, NFYB, NFYC) increases the expression of ID1 [nuclear factor] by transcriptional regulation (indirect).
  Evidence (PMID 18025157; Homo sapiens): We show that the ID1 and ID2 promoters are activated by PML-RARalpha but, unexpectedly, not by wild-type RARalpha/RXR. Our data support a model in which the PML-RARalpha fusion protein regulates a novel class of target genes by interaction with the Sp1 and NF-Y transcription factors, without directly binding to the DNA, defining a gain-of-function for the oncoprotein.

SP1 (Transcription factor Sp1) [nuclear factor] increases the expression of ID1 [nuclear factor] by transcriptional regulation (indirect).
  Evidence (PMID 18025157; Homo sapiens): We show that the ID1 and ID2 promoters are activated by PML-RARalpha but, unexpectedly, not by wild-type RARalpha/RXR. Our data support a model in which the PML-RARalpha fusion protein regulates a novel class of target genes by interaction with the Sp1 and NF-Y transcription factors, without directly binding to the DNA, defining a gain-of-function for the oncoprotein.

ID1 (DNA-binding protein inhibitor ID-1) [nuclear factor] up-regulates AKT (protein family) by binding.
  Evidence (PMID 26084673; Homo sapiens, Kasumi-1 cell): We have determined that Id1 physically interacts with AKT1, through its C-terminal region, and promotes AKT1 phosphorylation;

STAT5A (Signal transducer and activator of transcription 5A) [nuclear factor] up-regulates Proliferation (phenotype) (indirect).
  Evidence (PMID 10072077; Homo sapiens): Here, we demonstrate that, while lymphoid development is normal, Stat5a/b mutant peripheral T cells are profoundly deficient in proliferation and fail to undergo cell cycle progression or to express genes controlling cell cycle progression
  Evidence (PMID 15353555; Homo sapiens, culture condition:CD34+ cell): Here we report that a persistent activation of STAT5A in human CD34+ cells results in enhanced self-renewal. STAT5A drives the expression of a number of proto-oncogenes and cytokines in human CD34+ cells, as well as a number of erythroid-specific genes, favoring erythroid over myeloid differentiation and providing a long-term proliferative advantage for erythroid progenitors.

STAT5A [nuclear factor] increases the expression of PIM (protein family) by transcriptional regulation (indirect).
  Evidence (PMID 29507660; Homo sapiens, MV4-11 cell): FLT3-ITD is the most frequent tyrosine kinase mutation in acute myeloid leukemia (AML) associated with poor prognosis. We previously reported that activation of STAT5 confers resistance to PI3K/Akt inhibitors on the FLT3-ITD-positive AML cell line MV4-11 and 32D cells driven by FLT3-ITD (32D/ITD) but not by FLT3 mutated in the tyrosine kinase domain (32D/TKD). Here, we report the involvement of Pim kinases expressed through STAT5 activation in acquisition of this resistance.

CEBPA (CCAAT/enhancer-binding protein alpha) [nuclear factor] down-regulates SOX4 [nuclear factor] by transcriptional regulation.
  Evidence (PMID 24183681; Homo sapiens): In summary, our data demonstrate that C/EBPα negatively regulates Sox4 transcription via direct DNA-binding.

RUNX1 (Runt-related transcription factor 1) [nuclear factor] up-regulates the quantity of HHEX by transcriptional regulation.
  Evidence (PMID 28213513; Homo sapiens): We identified Hhex as a direct target of RUNX1 and FLT3-ITD stimulation and confirmed high HHEX expression in FLT3-ITD AMLs. HHEX could replace RUNX1 in cooperating with FLT3-ITD to induce AML.

JAK2 (Tyrosine-protein kinase JAK2) up-regulates the activity of STAT5A [nuclear factor] by phosphorylation.
  Evidence (PMID 9575217; Homo sapiens, macrophage): Jak2 kinase induces tyrosine phosphorylation, dimerization, nuclear translocation, and dna binding of a concomitantly expressed stat5 protein

KRAS (GTPase KRas) up-regulates PI3K (complex) by binding.
  Evidence (PMID 21779497; Homo sapiens): Grb2 binds and activates sos, which then activates ras, and this activates p110 independently of p85./it was also described that ras interacts with pi3k in a direct manner./lysine residue 227 is essential for the interaction of ras with pi3k phosphatidylinositol 3-kinase (pi3k) is one of the main effector pathways of ras, regulating cell growth, cell cycle entry, cell survival, cytoskeleton reorganization, and metabolism.

KRAS up-regulates the activity of BRAF by binding.
  Evidence (PMID 21779497; Homo sapiens): The raf family of proteins (raf-1, a-raf, and b-raf) is serine/threonine kinases that bind to the effector region of ras-gtp, thus inducing translocation of the protein to the plasma membrane. Once there, raf proteins are activated and phosphorylated by different protein kinases.

CBL (E3 ubiquitin-protein ligase CBL) down-regulates the activity of FLT3 [receptor] by binding.
  Evidence (PMID 19276253; Mus musculus, BA/F3 cell): Functionally, CBL negatively regulated FMS-like tyrosine kinase 3 (FLT3) activity and interacted with human FLT3 via the autophosphorylation sites Y589 and Y599 and colocalized in vivo.

HHEX (Hematopoietically-expressed homeobox protein HHEX) up-regulates the activity of Proliferation (phenotype) (indirect).
  Evidence (PMID 26728554; Mus musculus, blood): Hhex is a potential therapeutic target that is specifically required for AML stem cells to repress tumor suppressor pathways and enable continued self-renewal.

SOS1 (Son of sevenless homolog 1) up-regulates KRAS as a guanine nucleotide exchange factor.
  Evidence (PMID 25624485; Homo sapiens; Ras proteins bind GDP/GTP and possess intrinsic GTPase activity.): Because the KRAS-GDP to KRAS-GTP transition catalyzed by the GEF, son of sevenless 1 (SOS1), represents the rate-limiting step for nucleotide exchange, disrupting the activating SOS1/KRAS protein interaction has also been the focus of drug development efforts

PI3K (complex: PIK3R1, PIK3CA) up-regulates the quantity of PIP3 (small molecule) [receptor] by chemical modification.
  Evidence (PMID 24647478; Homo sapiens): Stimulation of tyrosine kinase receptors initiates a signaling cascade that activates pi3k. Activated pi3k uses pip2 to generate pip3, 24647478
  Evidence (PMID 12040186; Homo sapiens): The activated PI3K converts the plasma membrane lipid phosphatidylinositol-4,5-bisphosphate [PI(4,5)P2] to phosphatidylinositol-3,4,5-trisphosphate [PI(3,4,5)P3].

AKT (protein family: AKT1, AKT2, AKT3) down-regulates FOXO (protein family) [nuclear factor] by phosphorylation at Thr24 (LPRPRSCtWPLPRPE), Ser319 (TFRPRTSsNASTISG), Ser197 (APRRRAAsMDSSSKL), Thr32 (QSRPRSCtWPLPRPE), Ser256 (SPRRRAAsMDNNSKF), Ser262 (TFRPRSSsNASSVST).
  Evidence (PMID 18394876; Homo sapiens): The phosphorylation of the two remaining akt-dependent sites inhibits foxo6 transcriptional activity
  Evidence (PMID 10377430; in vitro, CV-1 cell): Here we show that the activation of phosphatidylinositol 3 (PI3) kinase by extracellular growth factors induces phosphorylation, nuclear export, and transcriptional inactivation of FKHR1, a member of the FKHR subclass of the forkhead family of transcription factors. Protein kinase B (PKB)/Akt, a key mediator of PI3 kinase signal transduction, phosphorylated recombinant FKHR1 in vitro at threonine-24 and serine-253. Mutants FKHR1(T24A), FKHR1(S253A), and FKHR1(T24A/S253A) were resistant to both PKB/Akt-mediated phosphorylation and PI3 kinase-stimulated nuclear export.
  Evidence (PMID 21798082; Homo sapiens): Akt inactivates protein degradation by phosphorylating and thus repressing the transcription factors of the foxo family, and stimulates protein synthesis via the mammalian target of rapamycin (mtor) and glycogen synthase kinase 3b (gsk3b).
  Evidence (PMID 11237865; Homo sapiens): The transcription factor, forkhead in rhabdomyosarcoma (fkhr), is phosphorylated at three amino acid residues (thr-24, ser-256 and ser-319) by protein kinase b (pkb)alpha.Fkhr (forkhead in rhabdomyosarcoma), afx (all1 fused gene from chromosome x) and fkhrl1 (fkhr-like 1) are phosphorylated directly by pkb in cells, preventing them from stimulating gene transcription and leading to their exit from the nucleus
  Evidence (PMID 16272144; Homo sapiens): Foxo4 transcription factor, also referred to afx, contains three putative phosphorylation motif sites for protein kinase b (pkb), thr32, ser197, and ser262, and it is proposed that phosphorylated foxo4 stays in the cytosol and is imported to the nucleus through dephosphorylation to induce target gene expression
  Evidence (PMID 21620960; Homo sapiens): Akt phosphorylates members of the foxo factors (forkhead family of transcription factors), leading to binding of 14-3-3 proteins and cytoplasmic localisation. In particular, akt phosphorylates foxo1 on thr24, ser256 and ser319. Foxo 3alfa and foxo4 are phosphorylated on equivalent sites. In addition, phosphorylation of afx by protein kinase b inhibits its transcriptional activity.

AKT (protein family) down-regulates the activity of FOXO (protein family) [nuclear factor] by phosphorylation at Ser253 (APRRRAVsMDNSNKY), Thr32 (QSRPRSCtWPLQRPE), Ser315 (DFRSRTNsNASTVSG).
  Evidence (PMID 19188143; Homo sapiens, breast cancer cell, prostate gland cancer cell, leukemia cell, glioblastoma cell): Akt-dependent phosphorylation of foxo3a (thr32, ser253, and ser315 for human foxo3) enhances foxo3a/14?3?3 Interaction and promotes foxo3a nuclear export to the cytoplasm, resulting in the repression of foxo3a transcriptional function
  Evidence (PMID 19188143; Homo sapiens, breast cancer cell, prostate gland cancer cell, leukemia cell, glioblastoma cell): Akt-dependent phosphorylation of foxo3a (thr32, ser253, and ser315 for human foxo3) enhances foxo3a/14-3-3 Interaction and promotes foxo3a nuclear export to the cytoplasm, resulting in the repression of foxo3a transcriptional function

AKT (protein family) up-regulates EP300 [nuclear factor] by phosphorylation at Ser1834 (MLRRRMAsMQRTGVV); target in P300/PCAF.
  Evidence (PMID 17964260; Homo sapiens): Akt1 and 2 promote the association of myod with p300 and pcaf acetyltransferases, via direct phosphorylation of p300.
  Evidence (PMID 16926151; Homo sapiens): We find that suberoylanilide hydroxamic acid stimulates akt activity, which is required to phosphorylate p300 at ser(1834). Akt-mediated phosphorylation of p300 dramatically increases its acetyltransferase activity

AKT (protein family) destabilizes FOXO (protein family) [nuclear factor] by phosphorylation.
  Evidence (PMID 21440011; Homo sapiens): Phosphorylation of FoxOs by Akt inhibits transcriptional functions of FoxOs and contributes to cell survival, growth and proliferation.The PI3K/Akt signaling regulates cell proliferation and survival in part by phosphorylating FoxOs to promote their interaction with 14-3-3 protein that results in nuclear exclusion and eventual ubiquitin proteasome pathway (UPP)-dependent degradation of FoxOs

AKT (protein family) up-regulates MTOR (indirect).
  Evidence (PMID 12782654; Homo sapiens, muscle, skeletal muscle): It was shown recently that akt activates mtor through direct phosphorylation of tsc2 the serine/threonine kinase akt is an upstream positive regulator of the mammalian target of rapamycin (mtor). However, the mechanism by which akt activates mtor is not fully understood. The known pathway by which akt activates mtor is via direct phosphorylation and tuberous sclerosis complex 2 (tsc2), which is a negative regulator of mtor.

AKT (protein family) down-regulates FOXO (protein family) [nuclear factor] by relocalization.
  Evidence (PMID 18423396; Mus musculus, MEF cell): Akt1/PKBalpha was found to be the major regulator of phosphorylation and nuclear export of FoxO1, whose presence in the nucleus strongly attenuates adipocyte differentiation

AKT (protein family) down-regulates BRAF by phosphorylation at Ser428 (GPQRERKsSSSSEDR), Ser364 (FGQRDRSsSAPNVHI), Thr440 (EDRNRMKtLGRRDSS).
  Evidence (PMID 10869359; Homo sapiens): We show that phosphorylation of b-raf by akt occurs at multiple residues within its amino terminal regulatory domain, at both the conserved and unique phosphorylation sites. Akt phosphorylated b-raf on s364 and s428 to inactivate its kinase activity b-raf contains three akt consensus sites, table i. One site, ser364 is conserved with c-raf;however, two sites, ser428 and thr439, are unique to b-raf

PIM (protein family: PIM1, PIM3, PIM2) down-regulates Apoptosis (phenotype) (indirect).
  Evidence (PMID 16146838; Homo sapiens, hematopoietic cell): The results of 2 microarray experiments demonstrated that the aberrant activation of STAT proteins by Flt3-ITDs resulted in the up-regulation of several STAT5-responsive genes, such as Pim-1, Pim-2, and members of the SOCS (suppressor of cytokine signaling) protein family. These results are particularly interesting because recent data point to an important role of Pim kinases in the antiapoptosis of hematopoietic cells.

SOX4 (Transcription factor SOX-4) [nuclear factor] up-regulates the activity of CTNNB1 by binding.
  Evidence (PMID 17875931; Homo sapiens, SW-480 cell): We have demonstrated that Sox17 and Sox4 can directly interact with β-catenin and TCF/LEF proteins.Sox4 enhances β-catenin/TCF activity and the proliferation of SW480 cells.In contrast, Sox4 may function to stabilize β-catenin protein.

SOX4 [nuclear factor] down-regulates Differentiation (phenotype) (indirect).
  Evidence (PMID 24183681; Homo sapiens, leukemia cell): Collectively, our experiments identified the oncogene Sox4 as a factor mediating increased serial-replating ability and blocked differentiation of Cebpa-deficient progenitors.

PIP3 (small molecule) [receptor] up-regulates the activity of PDPK1 by chemical activation.
  Evidence (PMID 9094314; in vitro): We tested the kinase in the presence of several inositol phospholipids and found that only low micromolar concentrations of the D enantiomers of either phosphatidylinositol 3,4,5-triphosphate (PtdIns(3,4,5)P3) or PtdIns(3,4)P2 were effective in potently activating the kinase, which has been named PtdIns(3,4,5)P3-dependent protein kinase-1 (PDK1)

PIP3 (small molecule) [receptor] up-regulates the activity of PDPK1 by relocalization.
  Evidence (PMID 9637919; Chlorocebus aethiops): In response to PDGF, binding of ptdlns (3,4,5)p3 and/or ptdlns(3,4)p2 to the PH domain of PDK-1 causes its translocation to the plasma membrane where it co-localises with PKB, significantly contributing to the scale of PKB activation.
  Evidence (PMID 21798082; Homo sapiens): Pip3 acts in turn as a docking site for two kinases, phosphoinositide-dependent kinase 1 (PDK1) and AKT, and the subsequent phosphorylation of AKT at serine 308 by PDK1, leading to AKT activation.

BRAF (Serine/threonine-protein kinase B-raf) up-regulates MEK1/2 (protein family) by phosphorylation.
  Evidence (PMID 8668348; Homo sapiens): We show that, consequently, b-raf interacts with mek-1 and mek-2 with a better affinity than does c-raf-1, thus strengthening the notion that b-raf is a stronger mek activator than c-raf-l.

BRAF up-regulates the activity of MEK1/2 (protein family) by phosphorylation.
  Evidence (PMID 21900390; Homo sapiens): BRAFV600E has been shown to initiate thyroid follicular cell transformation. The BRAFV600E mutation disrupts the hydrophobic interaction, enabling the BRAF kinase to fold into a catalytically active formation, resulting in an almost 500-fold increase in kinase activity. Mutant BRAF can dimerize and activate MEK without Ras activation.
  Evidence (PMID 8413257; in vitro): Raf-1 phosphorylation of MEK activated it, as judged by its ability to stimulate the phosphorylation of myelin basic protein by glutathione S-transferase-ERK1.

MTOR (Serine/threonine-protein kinase mTOR) up-regulates Proliferation (phenotype) (indirect).
  Evidence (PMID 20508131; Homo sapiens, HEK-293 cell): The mammalian target of rapamycin complex 1 (mTORC1) integrates mitogen and nutrient signals to control cell proliferation and cell size.
  Evidence (PMID 15829723; Homo sapiens, skeletal muscle): Phosphorylation of mTOR by Akt leads to mTOR activation (40, 52) and the subsequent activation of p70S6K (47). This latter event has great potential importance for the promotion of muscle growth by the IGF-I/Akt/mTOR pathway, because p70S6k is a potent stimulator of protein synthesis that can be activated by increases in muscle contraction

MTOR up-regulates the activity of AKT (protein family) by phosphorylation at Ser473 (RPHFPQFsYSASGTA); acting in mTORC2.
  Evidence (PMID 21592956; Homo sapiens, blood platelet): Protein kinase B (PKB, Akt) is a Ser/Thr kinase involved in the regulation of cell survival, proliferation, and metabolism and is activated by dual phosphorylation on Thr(308) in the activation loop and Ser(473) in the hydrophobic motif. It plays a contributory role to platelet function, although little is known about its regulation. In this study, we investigated the role of the mammalian target of rapamycin complex (mTORC)-2 in Akt regulation using the recently identified small molecule ATP competitive mTOR inhibitors PP242 and Torin1.
  Evidence (PMID 15718470; Homo sapiens, HT-29 cell, A-549 cell): The rictor-mtor complex directly phosphorylated akt/pkb on ser473 in vitro and facilitated thr308 phosphorylation by pdk1

EP300 (Histone acetyltransferase p300) [nuclear factor] up-regulates Differentiation (phenotype) (indirect).
  Evidence (PMID 20660310; Homo sapiens): Switch to beta-catenin/p300-mediated gene expression is an essential first step in initiating normal cellular differentiation

FOXO (protein family: FOXO6, FOXO3, FOXO4, FOXO1) [nuclear factor] up-regulates Apoptosis (phenotype) (indirect).
  Evidence (PMID 14976264; Homo sapiens, HEK-293 cell): Sirt1 inhibited foxo3's ability to induce cell death.

PDPK1 (3-phosphoinositide-dependent protein kinase 1) up-regulates the activity of AKT (protein family) by phosphorylation at Thr308 (KDGATMKtFCGTPEY).
  Evidence (PMID 10226025; Rattus norvegicus, brain): Protein kinase B (PKB) is activated by phosphorylation of Thr308 and of Ser473. Thr308 is phosphorylated by the 3-phosphoinositide-dependent protein kinase-1 (PDK1) but the identity of the kinase that phosphorylates Ser473 (provisionally termed PDK2) is unknown.
  Evidence (PMID 9512493; Homo sapiens, muscle, skeletal muscle, myotube): The activation of PKBbeta and PKBamma by PDK11 was accompanied by the phosphorylation of the residues equivalent to Thr308 in PKBalpha, namely Thr309 (PKBbeta) and Thr305 (PKBgamma)
  Evidence (PMID 12808134; Mus musculus): Akt1 and akt2 are phosphorylated and activated by the protein kinase pdk1 at thr-308 or thr-309, respectively, in the activation t-loop, and further activation occurs through phosphorylation at ser-473 or ser-474, respectively. In this paper, we demonstrate that this is indeed the case, and report the purification and initial characterization of a 3 phosphoinositide-dependent protein kinase, pdk1, which activates pkb by phosphorylating it at thr308. Akt is directly phosphorylated and activated by pdk1. Akt/pkb activation requires the phosphorylation of thr308 in the activation loop by the phosphoinositide-dependent kinase 1 (pdk1).

MEK1/2 (protein family: MAP2K2, MAP2K1) up-regulates ERK1/2 (protein family) by phosphorylation.
  Evidence (PMID 11971971; Homo sapiens): Mapk1 is phosphorylated by map2k1/mek1 and map2k2/mek2 on thr-185 and tyr-187 in response to external stimuli like insulin or ngf. Both phosphorylations are required for activity.

ERK1/2 (protein family: MAPK3, MAPK1) up-regulates AP1 (complex) [nuclear factor] by phosphorylation at Thr325 (TELEPLCtPVVTCTP), Ser374 (PSSDSLSsPTLLAL), Thr232 (GGLPEVAtPESEEAF), Thr331 (CTPVVTCtPSCTAYT).
  Evidence (PMID 12972619; Homo sapiens): In a previous study we have observed that exposure of nih 3t3 cells to pdgf or serum leads to c-fos phosphorylation by erk on specific residues, thr232, thr325, thr331, and ser374, within the cooh-terminal c-fos tad we have recently shown that erk phosphorylates multiple residues within the carboxylterminal transactivation domain (tad) of c-fos, thus resulting in its increased transcriptional activity.
  Evidence (PMID 7816602; Homo sapiens): Phosphorylation of the c-fos and c-jun hob1 motif stimulates its activation capacity here we show that the hob1-containing activation domain of c-fos is stimulated by ha-ras in vivo and phosphorylated by a map kinase family member in vitro and that mutating t232 to ala abolishes both functions.

ERK1/2 (protein family) stabilizes BCL2 by phosphorylation at Thr74 (ARTSPLQtPAAPGAA), Ser87 (AAAGPALsPVPPVVH).
  Evidence (PMID 10669763; Homo sapiens, HeLa cell): The results of this study reveal the following novel findings: destruction of the three putative MAP kinase sites at positions 56, 74, and 87 results in ubiquitination and subsequent degradation of the protein. Progressive inactivation of these MAP kinase sites revealed that Bcl-2 stability is mainly regulated by phosphorylation at Thr74 and Ser87, with Ser87 phosphorylation playing a predominant role. TNF-α or the MAP kinase-specific inhibitor PD98059 diminishes Ser87 phosphorylation of Bcl-2 in vivo, while activated ERK2 induces phosphorylation of Bcl-2 in vivo and in vitro.

ERK1/2 (protein family) stabilizes MYC [nuclear factor] by phosphorylation at Ser62 (LLPTPPLsPSRRSGL).
  Evidence (PMID 11018017; Rattus norvegicus, embryonic fibroblast): Phosphorylation of Ser 62 is required for Ras-induced stabilization of Myc, likely mediated through the action of ERK.

BCL2 (Apoptosis regulator Bcl-2) down-regulates Apoptosis (phenotype) (indirect).
  Evidence (PMID 1286168; Homo sapiens): Bcl-2 functions to inhibit apoptosis in a variety of in vitro and in vivo experiments, suggesting interference with a central mechanism of apoptosis

MYC (Myc proto-oncogene protein) [nuclear factor] up-regulates Proliferation (phenotype) (indirect).
  Evidence (PMID 9552384; Homo sapiens): C-myc has emerged as one of the central regulators of mammalian cell proliferation.

AP1 (complex: FOS, JUN) [nuclear factor] up-regulates Proliferation (phenotype) (indirect).
  Evidence (PMID 9878062; Homo sapiens): AP‐1 proteins, including c‐Fos and c‐Jun, are prominent nuclear targets of growth factor induced signaling, making AP‐1 a candidate nuclear effector of growth factor induced proliferation.

Genes: AKT1, AKT2, AKT3, BCL2, BRAF, CBL, CBLB, CCNA1, CEBPA, CTNNB1, EP300, FLT3, FLT3LG, FOS, FOXO1, FOXO3, FOXO4, FOXO6, GRB10, GRB2, HHEX, ID1, JAK2, JUN, KRAS, MAP2K1, MAP2K2, MAPK1, MAPK3, MTOR, MYC, NFYA, NFYB, NFYC, PDPK1, PIK3CA, PIK3R1, PIM1, PIM2, PIM3, PTPN11, PTPN6, RUNX1, SOS1, SOX4, SP1, STAT5A

Pathway: FLT3 in AML
SIGNOR pathway: SIGNOR-AML-FLT3

FLT3 is a transmembrane class III tyrosine kinase receptor that is activated by the extracellular ligand (FLT3LG)It is expressed by CD34+ hematopoietic stem or progenitor cells and has an important role in the early stages of both the myeloid and the lymphoid lineage development. Mutations of the FMS-like tyrosine kinase 3 (FLT3) gene (chr.13q12) occur in approximately 40% of all AML cases. The internal tandem duplications (ITD) represent approximately 30% of all AML cases and can occur in the juxtamembrane domain (JMD) region or in the FLT3 kinase domain TKD1. The mutated receptor is defective in auto-inhibitory control and constitutively activates the RAS, STAT5 and PI3K/AKT pathways. C/EBP (CCAAT/enhancer-binding protein) and PU.1, transcription factors, both implicated in normal myeloid differentiation, are repressed. FoxO3a-mediated apoptosis is prevented. PMID: 25992210